Beckwith-Wiedemann Syndrome
Organism: Homo sapiens
Source: DisGeNet, disease

Members (4):
1. CDKN1C, IGF2, KCNQ1, NSD1